MCM10 mutation
KEGG variant 55388v1, Homo sapiens
Type: Loss of function
Gene: MCM10  protein MCM10 homolog isoform 1

## Variations
mutations; OmimVar: 609357

## Networks
DNA replication (nt06509)

## Diseases
Disorders of innate immunity (H02525)

## References
Baxley RM et al. Bi-allelic MCM10 variants associated with immune dysfunction and cardiomyopathy cause telomere shortening. Nat Commun 12:1626 (2021) doi:10.1038/s41467-021-21878-x
Mace EM et al. Human NK cell deficiency as a result of biallelic mutations in MCM10. J Clin Invest 130:5272-5286 (2020) doi:10.1172/JCI134966
